Protein lipoylation via endogenous pathway in Aspergillus fumigatus (strain ATCC MYA-4609 / CBS 101355 / FGSC A1100 / Af293) (Neosartorya fumigata)

Class: Protein modification

Sub-pathway: protein N(6)-(lipoyl)lysine from octanoyl-[acyl-carrier-protein]
Step 2 of 2: Lipoyl synthase, mitochondrial, gene AFUA_3G06560, UniProt Q4WWP1, EC 2.8.1.8
  [[Fe-S] cluster scaffold protein carrying a second [4Fe-4S](2+) cluster] + N(6)-octanoyl-L-lysyl-[protein] + 2 oxidized [2Fe-2S]-[ferredoxin] + 2 S-adenosyl-L-methionine + 4 H(+) = [[Fe-S] cluster scaffold protein] + N(6)-[(R)-dihydrolipoyl]-L-lysyl-[protein] + 4 Fe(3+) + 2 hydrogen sulfide + 2 5'-deoxyadenosine + 2 L-methionine + 2 reduced [2Fe-2S]-[ferredoxin] [RHEA:16585]
  Cofactors: [4Fe-4S] cluster
  Location: Mitochondrion
  Function: Catalyzes the radical-mediated insertion of two sulfur atoms into the C-6 and C-8 positions of the octanoyl moiety bound to the lipoyl domains of lipoate-dependent enzymes, thereby converting the octanoylated domains into lipoylated derivatives.
  Evidence for the pathway: by sequence model
